NR0B2 (nuclear receptor subfamily 0 group B member 2)
Homo sapiens, CollecTRI2

Regulator class: DNA-binding transcription factor
Content: signed links from curated resources and from text mining of abstracts (ExTRI2); counts in brackets are statements of an increase or a decrease

Activated targets (51):
- PRCP (prolylcarboxypeptidase): ExTRI2 (2 up, 0 down); PMID 22523247
- JUN (Jun proto-oncogene, AP-1 transcription factor subunit): ExTRI2, GEREDB (3 up, 0 down); PMID 19509248, 18307978
- ULK1 (unc-51 like autophagy activating kinase 1): ExTRI2 (2 up, 0 down); PMID 35686465, 35913833
- RUNX3 (RUNX family transcription factor 3): ExTRI2; PMID 33762352
- CAT (catalase): ExTRI2; PMID 27405813
- DSPP (dentin sialophosphoprotein): ExTRI2; PMID 23010719
- RUNX2 (RUNX family transcription factor 2): ExTRI2, NTNU Curated (4 up, 0 down); PMID 21147283, 19594294
- VIP (vasoactive intestinal peptide): ExTRI2; PMID 10800945
- TNFRSF1A (TNF receptor superfamily member 1A): ExTRI2; PMID 18765230
- ITGAM (integrin subunit alpha M): ExTRI2; PMID 17204386
- CDK2 (cyclin dependent kinase 2): ExTRI2; PMID 19225000
- GP1BA (glycoprotein Ib platelet subunit alpha): ExTRI2; PMID 23509158
- CD24 (CD24 molecule): ExTRI2; PMID 17204386
- UBASH3B (ubiquitin associated and SH3 domain containing B): ExTRI2; PMID 28759203
- MBP (myelin basic protein): ExTRI2 (2 up, 0 down); PMID 20132481, 25919645
- RHOA (ras homolog family member A): ExTRI2; PMID 37507049
- PRKAA2 (protein kinase AMP-activated catalytic subunit alpha 2): ExTRI2; PMID 21927016
- PTEN (phosphatase and tensin homolog): ExTRI2; PMID 27059688
- TBX21 (T-box transcription factor 21): ExTRI2; PMID 33762352
- TAP1 (transporter 1, ATP binding cassette subfamily B member): ExTRI2; PMID 9776728
- HDC (histidine decarboxylase): ExTRI2; PMID 24415870
- APOC1 (apolipoprotein C1): ExTRI2; PMID 34065318
- CDX2 (caudal type homeobox 2): ExTRI2 (3 up, 0 down); PMID 29849798
- IFNB1 (interferon beta 1): ExTRI2; PMID 18631453
- LTBR (lymphotoxin beta receptor): ExTRI2; PMID 17204386
- PECAM1 (platelet and endothelial cell adhesion molecule 1): ExTRI2; PMID 19096001
- SRC (SRC proto-oncogene, non-receptor tyrosine kinase): ExTRI2 (2 up, 1 down); PMID 30764849, 30823936, 24824657, 31781099, 17569670
- GP6 (glycoprotein VI platelet): ExTRI2 (2 up, 0 down); PMID 23509158
- CYBB (cytochrome b-245 beta chain): ExTRI2; PMID 27548433
- CD200R1 (CD200 receptor 1): ExTRI2; PMID 37291088
- CDX1 (caudal type homeobox 1): ExTRI2, GEREDB (2 up, 0 down); PMID 18775915, 21613300
- PTGS2 (prostaglandin-endoperoxide synthase 2): ExTRI2, TRRUST (6 up, 1 down); PMID 21613300, 18775915, 28204833, 25807993
- IL10 (interleukin 10): ExTRI2; PMID 32374464
- SIRT1 (sirtuin 1): ExTRI2; PMID 20185821, 20689156
- CPT1A (carnitine palmitoyltransferase 1A): ExTRI2; PMID 18720348
- CDK4 (cyclin dependent kinase 4): ExTRI2; PMID 26215037
- MMP9 (matrix metallopeptidase 9): GEREDB; PMID 17071613
- RB1 (RB transcriptional corepressor 1): ExTRI2; PMID 26215037
- PNPLA2 (patatin like domain 2, triacylglycerol lipase): ExTRI2 (2 up, 0 down); PMID 35686465, 35913833
- BAX (BCL2 associated X, apoptosis regulator): ExTRI2 (5 up, 1 down); PMID 35392232, 33747471, 28731187, 24475141, 18765230, 19225000
- ALB (albumin): ExTRI2; PMID 37507049
- POU5F1 (POU class 5 homeobox 1): ExTRI2; PMID 29218329
- MDM2 (MDM2 proto-oncogene): ExTRI2; PMID 33889569, 22575647
- CETP (cholesteryl ester transfer protein): NTNU Curated; PMID 11331284
- PPARG (peroxisome proliferator activated receptor gamma): ExTRI2, GEREDB, NTNU Curated (10 up, 1 down); PMID 11696534, 16803864, 24038081, 25951943, 29016649, 28586124, 26968209, 37760844 and 4 more
- BGLAP (bone gamma-carboxyglutamate protein): ExTRI2, NTNU Curated (2 up, 1 down); PMID 19594294, 24389415, 21147283
- SOX2 (SRY-box transcription factor 2): ExTRI2; PMID 29218329
- IL27 (interleukin 27): ExTRI2; PMID 29358273
- UCP2 (uncoupling protein 2): ExTRI2; PMID 23704907
- LCN2 (lipocalin 2): ExTRI2; PMID 34921145
- ROCK1 (Rho associated coiled-coil containing protein kinase 1): ExTRI2; PMID 37507049

Repressed targets (213):
- PTPA: ExTRI2 (1 up, 1 down); PMID 31678681, 19096001
- PLA2G12B: ExTRI2; PMID 27471003
- ADIPOQ: ExTRI2, NTNU Curated; PMID 16803864
- GCK: GEREDB, NTNU Curated; PMID 14752053, 19366697
- CYP11A1: ExTRI2; PMID 30449821
- LCK: ExTRI2 (0 up, 2 down); PMID 30373850
- NPM1: ExTRI2; PMID 19393833
- CDKN2A: ExTRI2 (0 up, 2 down); PMID 25109634, 26215037
- THRA: SIGNOR (0 up, 3 down); PMID 11368516
- PPARGC1A: ExTRI2, NTNU Curated (0 up, 11 down); PMID 16213225, 18385139, 17390079, 21949050
- CYP4A11: ExTRI2; PMID 30555544
- NOS2 (nitric oxide synthase 2): ExTRI2 (1 up, 7 down); PMID 18793215, 25187664, 28204833, 16487932, 25807993, 18029909
- BCR: ExTRI2 (0 up, 2 down); PMID 10617650, 9586639
- JAK2: ExTRI2; PMID 15010843
- HIF1A: ExTRI2 (0 up, 2 down); PMID 25799543, 26098428
- AR (androgen receptor): ExTRI2 (0 up, 4 down); PMID 15835920, 26206949, 18007036, 22314666
- GPT: ExTRI2 (0 up, 2 down); PMID 25376397, 29409050
- HAMP (hepcidin antimicrobial peptide): ExTRI2 (1 up, 5 down); PMID 27688041
- ACTN1: ExTRI2; PMID 17892531
- ZEB2: ExTRI2; PMID 22100809
- FBP1: ExTRI2; PMID 17390079
- SLC10A1: ExTRI2, NTNU Curated (0 up, 10 down); PMID 16123152, 11438503, 23299969, 14699511, 16002565, 14701722, 11751172
- NR1H4: ExTRI2; PMID 33883138, 29849798
- PDX1: ExTRI2, GEREDB (0 up, 3 down); PMID 17259388, 26634639
- FAS: ExTRI2; PMID 30196282
- IL1B: ExTRI2 (0 up, 7 down); PMID 21160041, 16265671, 21357539, 22496641
- VEGFA: ExTRI2 (1 up, 3 down); PMID 31044775, 21960021, 25799543, 26181327, 21596751
- TIMP1: ExTRI2, GEREDB (0 up, 2 down); PMID 15860571
- CD80: ExTRI2; PMID 33589816
- GBA2: ExTRI2; PMID 12062085
- STAT1: ExTRI2 (0 up, 2 down); PMID 37672681, 29113698
- NR1D1: ExTRI2 (0 up, 2 down); PMID 30689982, 27664470
- G6PC1 (glucose-6-phosphatase catalytic subunit 1): ExTRI2, TRRUST, SIGNOR, GEREDB, NTNU Curated (5 up, 11 down); PMID 15358835, 17909097, 20688914, 18505831, 21081708, 18459945, 24037087, 19720831 and 2 more
- CCNE1: ExTRI2; PMID 26421305
- FUT8: ExTRI2; PMID 33883138
- ALDH1A1: ExTRI2; PMID 34941945
- NPHS1: ExTRI2 (0 up, 2 down); PMID 37507049, 25404734
- SPP1: ExTRI2, GEREDB, NTNU Curated; PMID 19880446
- MIR200C: ExTRI2, NTNU Curated (0 up, 3 down); PMID 22100809
- ARNT: ExTRI2; PMID 11368516
- CCND1: ExTRI2, GEREDB, NTNU Curated (1 up, 8 down); PMID 18537191, 12571228, 10555876, 20194350, 36977662, 26215037
- SLC22A1: ExTRI2 (0 up, 2 down); PMID 16436500
- KDR: ExTRI2 (0 up, 3 down); PMID 21960021, 18765230, 25913458, 22553146
- RAD51: ExTRI2; PMID 36423397
- RSPO2: ExTRI2; PMID 34941945
- HNF1A: ExTRI2, GEREDB, NTNU Curated (0 up, 2 down); PMID 12601360, 31685031
- KCNJ6: ExTRI2; PMID 34941945
- ZEB1: ExTRI2; PMID 22100809
- MRC1: ExTRI2; PMID 37291088
- UGT1A6: ExTRI2, GEREDB, NTNU Curated (0 up, 2 down); PMID 11368516
- APOB: ExTRI2, GEREDB (0 up, 3 down); PMID 15337761, 35686465, 17526026
- DHFR: ExTRI2, NTNU Curated (0 up, 2 down); PMID 12571228
- IRAK1: ExTRI2 (0 up, 4 down); PMID 20043942, 19104650, 18391954
- NFAT5: ExTRI2 (1 up, 3 down); PMID 24990897, 23720348
- SLC22A7: NTNU Curated; PMID 15692145
- EGFR: ExTRI2 (1 up, 5 down); PMID 26396531, 11566906, 9733788, 9038217
- IL6: ExTRI2 (1 up, 1 down); PMID 28214558, 21357539
- HNF4G: GEREDB; PMID 15047713
- NFE2L2: ExTRI2; PMID 37792503, 35264015
- CREB1: ExTRI2 (1 up, 3 down); PMID 26634639, 20688914, 25915125
- CYP2D6: ExTRI2 (1 up, 5 down); PMID 25926433, 24318876, 25598084
- SLC10A2: ExTRI2, GEREDB (0 up, 5 down); PMID 15239098, 12456679, 33769482
- BCL2L1: ExTRI2 (0 up, 3 down); PMID 27127878, 18765230
- ALDH2: ExTRI2; PMID 26968209
- FOXO3: GEREDB; PMID 17390079
- CTH: ExTRI2 (0 up, 2 down); PMID 25701738
- APOA5: ExTRI2; PMID 18720348
- SMAD7: ExTRI2, GEREDB (0 up, 2 down); PMID 17074765
- TP53: ExTRI2 (1 up, 1 down); PMID 33889569, 22737255, 20185821
- FOS: ExTRI2, GEREDB, NTNU Curated (1 up, 1 down); PMID 19509248, 12571228
- SIRPA (signal regulatory protein alpha): ExTRI2; PMID 33552071, 19199865
- TYK2: ExTRI2; PMID 14624462
- MMP13: ExTRI2 (0 up, 2 down); PMID 19896517
- PCK1: ExTRI2, NTNU Curated (0 up, 6 down); PMID 17094771, 20688914, 18505831, 22977252, 15358835, 17390079
- NPHS2: ExTRI2; PMID 37507049
- CCL2: ExTRI2 (1 up, 4 down); PMID 29056901, 27486225, 29666185
- CYP3A4: ExTRI2 (1 up, 2 down); PMID 21920351, 30555544, 16455805, 24819614
- MIR127: ExTRI2, GEREDB (0 up, 4 down); PMID 18776219, 19946636
- HMGB2: ExTRI2 (2 up, 1 down); PMID 29218329
- E2F1: ExTRI2, TRRUST (0 up, 2 down); PMID 18657049
- LYN: ExTRI2 (0 up, 3 down); PMID 21683628, 11042209, 19234487
- BLNK: ExTRI2 (1 up, 1 down); PMID 12097380, 14635051, 30872780
- IL2: ExTRI2, NTNU Curated (1 up, 2 down); PMID 10458769, 31050726, 11745385
- NPC1L1: ExTRI2; PMID 30521806
- ALK: ExTRI2; PMID 19393833
- BMAL1: ExTRI2; PMID 27427832, 17204240
- FOXO1 (forkhead box O1): ExTRI2; PMID 17094771
- HNF4A: ExTRI2, SIGNOR, GEREDB, NTNU Curated (0 up, 11 down); PMID 10594021, 12716764, 16527247, 21725089, 24318876, 11136233, 14672953, 30555544
- LAPTM4A: ExTRI2; PMID 27721414
- GADD45B: ExTRI2; PMID 29943110
- RELA: ExTRI2; PMID 21725320
- CCR7 (C-C motif chemokine receptor 7): ExTRI2; PMID 21357539
- PDK4: ExTRI2, NTNU Curated (1 up, 6 down); PMID 21081708, 22698918
- INS: ExTRI2, GEREDB (0 up, 2 down); PMID 17259388, 15525581, 12716767
- PLCG1: ExTRI2; PMID 28042374, 21918248
- LCP2: ExTRI2; PMID 9765283, 15668918
- JAK3: ExTRI2; PMID 24762999, 16825495
- ESR2: ExTRI2, SIGNOR (0 up, 4 down); PMID 10648597, 9867849
- BHMT (betaine--homocysteine S-methyltransferase): ExTRI2 (0 up, 4 down); PMID 25701738, 30462393
- SERPINE1: ExTRI2, GEREDB, NTNU Curated (0 up, 21 down); PMID 19643931, 17074765, 19887897, 19593819
- CSAD (cysteine sulfinic acid decarboxylase): ExTRI2 (0 up, 2 down); PMID 24033844
- CYP2A13: ExTRI2; PMID 30555544
- MGAT5: ExTRI2; PMID 33883138
- CYP19A1: ExTRI2, GEREDB (0 up, 5 down); PMID 14593077, 17047076
- STAR: ExTRI2; PMID 30449821
- PPARA (peroxisome proliferator activated receptor alpha): ExTRI2; PMID 28214558
- MIR34A: ExTRI2 (0 up, 2 down); PMID 20185821, 20689156
- MTF1: ExTRI2, NTNU Curated (0 up, 2 down); PMID 22362755
- HES6: ExTRI2, NTNU Curated (0 up, 2 down); PMID 24038081
- EP300 (EP300 lysine acetyltransferase): ExTRI2, GEREDB; PMID 17074765, 26634639
- NFIL3: ExTRI2; PMID 30555544
- MIR433: ExTRI2, GEREDB (0 up, 4 down); PMID 18776219, 19946636
- CXCL2: ExTRI2; PMID 30323351
- EREG: ExTRI2 (1 up, 1 down); PMID 18657049, 11861507
- CYP8B1: ExTRI2, TRRUST, NTNU Curated (1 up, 12 down); PMID 15581596, 11535594, 11574686, 17895379, 21566081, 22034226, 16075061, 12933814 and 4 more
- ISYNA1: ExTRI2; PMID 19896517
- CYP1A2: ExTRI2; PMID 30555544
- SLC51B: ExTRI2, GEREDB (0 up, 2 down); PMID 16357058
- FCER1G: ExTRI2; PMID 29163499
- STAT3: ExTRI2 (6 up, 14 down); PMID 28084011, 25047655, 22465052, 33639070, 37226737, 24996057, 31114345, 26960749 and 13 more
- ONECUT1: ExTRI2 (0 up, 3 down); PMID 18459945
- ACAT2: ExTRI2, NTNU Curated (0 up, 2 down); PMID 22155889
- YY1: ExTRI2; PMID 19721712, 29216638
- MAFA: ExTRI2, GEREDB (0 up, 2 down); PMID 17259388
- NR0B2: GOA, NTNU Curated (1 up, 1 down); PMID 19085950, 20375098
- BCL2 (BCL2 apoptosis regulator): ExTRI2 (1 up, 1 down); PMID 24475141, 28731187
- SLC17A5: ExTRI2; PMID 29409050
- CLOCK: ExTRI2; PMID 17204240
- CYP27A1: ExTRI2, TRRUST; PMID 15581596, 17156732
- ABCA1: ExTRI2, GEREDB (0 up, 2 down); PMID 12198243
- CSF1R (colony stimulating factor 1 receptor): ExTRI2; PMID 37291088
- MYC: ExTRI2, NTNU Curated (0 up, 4 down); PMID 12571228, 25543700, 36977662
- MTTP (microsomal triglyceride transfer protein): ExTRI2 (2 up, 6 down); PMID 20674862, 17526026, 28128295, 29518948
- NR3C1: ExTRI2 (0 up, 3 down); PMID 12324453, 17094771, 28396564
- APOM: ExTRI2; PMID 17977826
- DNMT1: ExTRI2, NTNU Curated (1 up, 5 down); PMID 21459093, 22362755
- MAPK1: ExTRI2 (2 up, 3 down); PMID 18793215, 11566906, 24824657, 11564708, 21044800
- NR4A1: ExTRI2, NTNU Curated (1 up, 1 down); PMID 15625237
- ESRRG: ExTRI2, SIGNOR, GEREDB (0 up, 7 down); PMID 11705994, 19721712, 16288980
- ANG: NTNU Curated (0 up, 2 down); PMID 14672953
- EOMES: ExTRI2; PMID 22798667
- IRS1: ExTRI2; PMID 28214558
- PCK2: ExTRI2, TRRUST, SIGNOR, GEREDB (0 up, 13 down); PMID 17094771, 15358835, 17909097, 18459945, 15047713, 20688914, 19720831, 12324453
- SMAD3: ExTRI2, GEREDB, NTNU Curated (1 up, 5 down); PMID 17074765, 33094510
- SREBF1: ExTRI2 (1 up, 6 down); PMID 31707284, 31400386, 30196282, 27664470, 15146238, 18720348, 15973435
- CXADRP1: ExTRI2; PMID 16288980
- NR1I2: ExTRI2 (0 up, 3 down); PMID 12805410, 21920351, 29718219
- CYP2B6: ExTRI2; PMID 9052858
- DDIT3: ExTRI2 (0 up, 2 down); PMID 27664470
- APOA1: ExTRI2 (0 up, 2 down); PMID 25014134, 15218078
- CYP2C19: ExTRI2 (1 up, 1 down); PMID 29718219
- AGT: ExTRI2, GEREDB (0 up, 5 down); PMID 14672953
- ERBB2: ExTRI2 (0 up, 3 down); PMID 26396531
- NOS3: ExTRI2; PMID 18765230
- STAT5A: ExTRI2 (0 up, 3 down); PMID 21949826, 20858858, 25543700, 22638704, 20952588
- AKT1 (AKT serine/threonine kinase 1): ExTRI2 (0 up, 7 down); PMID 21900501, 12176909, 11337495, 24824657, 25543700, 27812544, 14500659
- CYP17A1: ExTRI2; PMID 21123943
- NTRK1: ExTRI2 (0 up, 2 down); PMID 14662744
- EGR1: ExTRI2, NTNU Curated (0 up, 8 down); PMID 21725089, 24619556
- SREBF2: ExTRI2 (0 up, 2 down); PMID 30521806
- CD274: ExTRI2; PMID 34457063
- ST6GAL1: ExTRI2; PMID 33883138
- SCT: ExTRI2, GEREDB (0 up, 7 down); PMID 19372104, 16888194
- ABCG1: ExTRI2; PMID 12198243
- CD69: ExTRI2; PMID 25535246
- MCL1: ExTRI2; PMID 30872780, 36232407
- CYP7A1 (cytochrome P450 family 7 subfamily A member 1): ExTRI2, TRRUST, GOA, GEREDB, NTNU Curated (5 up, 72 down); PMID 15358835, 15581596, 19085950, 19805516, 20375098, 16049268, 19056864, 19346330 and 57 more
- GLI1: ExTRI2 (0 up, 3 down); PMID 20175750, 33094510
- KLF4: ExTRI2; PMID 31549733
- AHR: ExTRI2 (0 up, 2 down); PMID 11368516
- APOF: ExTRI2; PMID 25014134
- FN1: ExTRI2, GEREDB (1 up, 5 down); PMID 19643931, 37507049, 37291088
- NPAS2 (neuronal PAS domain protein 2): ExTRI2; PMID 25212631
- ESR1: ExTRI2, GEREDB (0 up, 5 down); PMID 15835920, 18657049, 10648597, 9867849
- TRPC6: ExTRI2; PMID 37507049
- CYP2E1: ExTRI2; PMID 30555544
- TGFB1: ExTRI2 (1 up, 1 down); PMID 36412197, 25976932, 24475141
- MAPK8: ExTRI2 (1 up, 2 down); PMID 18793215, 12097380, 15668918
- APOA2: ExTRI2; PMID 25014134
- SYK: ExTRI2 (1 up, 1 down); PMID 10327049
- ACACA: ExTRI2; PMID 28214558, 30196282
- PLCG2: ExTRI2; PMID 28042374, 10327049
- SCARB1: ExTRI2, NTNU Curated (0 up, 2 down); PMID 16168958
- ACTA2: ExTRI2 (0 up, 2 down); PMID 19643931
- MIR206: ExTRI2, GEREDB, NTNU Curated (4 up, 1 down); PMID 19721712
- SOCS3: ExTRI2 (1 up, 2 down); PMID 22349108, 28214558
- BTK: ExTRI2 (1 up, 1 down); PMID 10327049
- CYP2B7P: ExTRI2 (1 up, 2 down); PMID 15000748
- FOXO4: GEREDB; PMID 17390079
- ACTG2: GEREDB; PMID 19643931
- ST3GAL6 (ST3 beta-galactoside alpha-2,3-sialyltransferase 6): ExTRI2; PMID 33883138
- APOC3: ExTRI2, TRRUST, NTNU Curated (1 up, 4 down); PMID 20516075, 22197810, 28724938
- SOD1: ExTRI2 (1 up, 1 down); PMID 27405813, 33747471
- SLCO1B1: ExTRI2; PMID 14699511
- RXRA: ExTRI2 (0 up, 2 down); PMID 10594021, 16288980
- KIT: ExTRI2 (1 up, 4 down); PMID 15613279, 30254129, 9528781, 19950550, 31835486
- TNF: ExTRI2 (2 up, 5 down); PMID 29393499, 29663933, 16487932, 16265671, 28214558, 18307978, 33747471
- TWIST1: ExTRI2; PMID 31114345
- ETS1: ExTRI2; PMID 26209625
- CDKN1A: ExTRI2, GEREDB (0 up, 2 down); PMID 14752053, 19322021, 17074765
- SLC7A11: ExTRI2; PMID 36232407
- NR1H3: SIGNOR (0 up, 3 down); PMID 12198243
- CDKN1B: ExTRI2 (1 up, 1 down); PMID 16326706, 10329727
- RAC1: ExTRI2; PMID 27681594
- SLC51A: ExTRI2, GEREDB (0 up, 3 down); PMID 16357058, 33769482
- NEUROD1: ExTRI2; PMID 16888194
- CYP7B1: ExTRI2; PMID 33154041
- NR5A2 (nuclear receptor subfamily 5 group A member 2): ExTRI2, NTNU Curated (1 up, 8 down); PMID 18385139, 26421305, 14593077, 15723037, 24049743, 15218078, 17204240, 15976031 and 1 more
- NR1I3: ExTRI2, GEREDB (0 up, 3 down); PMID 14963109, 30620001, 29718219
- HMOX1: ExTRI2; PMID 25919645
- MEG3: ExTRI2 (0 up, 2 down); PMID 27770549
- NR1H2: ExTRI2, SIGNOR (0 up, 3 down); PMID 12198243, 24333430
- CYP1A1: ExTRI2, GEREDB, NTNU Curated (0 up, 3 down); PMID 11368516

Targets with no sign in the literature, given a negative sign by the database's default rules (42):
- ABCG5 (ATP binding cassette subfamily G member 5): ExTRI2; PMID 10555892, 27721414
- ABCG8 (ATP binding cassette subfamily G member 8): ExTRI2; PMID 27721414
- ABL1 (ABL proto-oncogene 1, non-receptor tyrosine kinase): ExTRI2; PMID 25543700
- ACADVL (acyl-CoA dehydrogenase very long chain): ExTRI2; PMID 28214558
- AQP1 (aquaporin 1 (Colton blood group)): ExTRI2; PMID 10555892
- BCL2L11 (BCL2 like 11): ExTRI2; PMID 30872780
- BTLA (B and T lymphocyte associated): ExTRI2; PMID 16709818
- CD19 (CD19 molecule): ExTRI2; PMID 11042209
- CD72 (CD72 molecule): ExTRI2; PMID 9740800, 10820378, 15816000
- CSF2RB (colony stimulating factor 2 receptor subunit beta): ExTRI2; PMID 11812650
- CTNNB1 (catenin beta 1): ExTRI2; PMID 30764849, 12571228
- CXCL8 (C-X-C motif chemokine ligand 8): ExTRI2; PMID 21896016
- DERL1 (derlin 1): ExTRI2; PMID 27714797
- DOK1 (docking protein 1): ExTRI2; PMID 12832410
- EPOR (erythropoietin receptor): ExTRI2; PMID 9359528
- GAB2 (GRB2 associated binding protein 2): ExTRI2; PMID 11812650
- GLUL (glutamate-ammonia ligase): ExTRI2; PMID 17256722
- HRK (harakiri, BCL2 interacting protein): ExTRI2; PMID 30872780
- ITGB7 (integrin subunit beta 7): ExTRI2; PMID 33589816
- LAT (linker for activation of T cells): ExTRI2; PMID 28042374
- LILRB3 (leukocyte immunoglobulin like receptor B3): ExTRI2; PMID 10327049
- MAPK14 (mitogen-activated protein kinase 14): ExTRI2; PMID 25187664
- MAPK3 (mitogen-activated protein kinase 3): ExTRI2; PMID 18793215
- MELTF (melanotransferrin): ExTRI2; PMID 36697690
- NLRX1 (NLR family member X1): ExTRI2; PMID 32151250
- NOS1 (nitric oxide synthase 1): ExTRI2; PMID 11511520
- NPPA (natriuretic peptide A): ExTRI2; PMID 25015078
- NUP62 (nucleoporin 62): ExTRI2; PMID 10585470
- PDCD5 (programmed cell death 5): ExTRI2; PMID 24343129
- PIK3R1 (phosphoinositide-3-kinase regulatory subunit 1): ExTRI2; PMID 12204103
- PLAGL1 (PLAG1 like zinc finger 1): ExTRI2; PMID 16452215
- POU2F1 (POU class 2 homeobox 1): NTNU Curated; PMID 16436500
- SERPINE2 (serpin family E member 2): NTNU Curated; PMID 19887897
- SH3BP2 (SH3 domain binding protein 2): ExTRI2; PMID 16649996
- SIGLEC11 (sialic acid binding Ig like lectin 11): ExTRI2; PMID 11986327
- STRA8 (stimulated by retinoic acid 8): ExTRI2, GEREDB; PMID 17289919
- TFEB (transcription factor EB): ExTRI2; PMID 28446510
- THEMIS (thymocyte selection associated): ExTRI2; PMID 38177672
- TRAF6 (TNF receptor associated factor 6): ExTRI2; PMID 32151250
- TXK (TXK tyrosine kinase): ExTRI2; PMID 11564708
- UCP3 (uncoupling protein 3): ExTRI2; PMID 28214558
- VAV1 (vav guanine nucleotide exchange factor 1): ExTRI2; PMID 28042374
